Summary of the potential mechanisms of vaccine NSEs
Non-specific Effects of Vaccines Illustrated Through the BCG Example: From Observations to Demonstrations. Deeva Uthayakumar, et al. Front Immunol. 2018;9:2869. PMC6288394, Figure 1

Summary of the potential mechanisms of vaccine NSEs. (A) The top half illustrates adaptive mechanisms. Cross-reactive TCRs and antibodies. Lymphocyte antigen receptors recognize similar epitopes from different antigens. Bystander effect. Bystander activation of pre-existing effector or memory cells occurs via changes in the cytokine environment. Classical cell-mediated immunity. Adaptive immune cells potentiate the non-specific activity of innate cells in classical cell-mediated immunity. (B) The bottom half illustrates pathways of trained immunity. Primary stimulus of BCG. PRR signaling leads to TF activation, which then recruits chromatin modifiers to genes of interest. This stimulus also activate the autophagy and NOD2 signaling pathway. Upregulation of the Akt/mTOR pathway alters metabolite levels that regulate chromatin-modifying enzymes. Heterologous secondary stimulus. Epigenetic changes within innate cells after training act as de novo enhancers to boost the immune response against a secondary challenge.

Automatic matches of the figure's words to Homo sapiens gene names (unchecked): IL1B, MTOR, NOD2
